Isatin
organism not stated, Comparative Toxicogenomics Database, MeSH D007510

Interactions in context:
- CBR1 protein results in increased metabolism of Isatin (PMID 23247010)
